Curated chemical-gene interactions, Comparative Toxicogenomics Database
Organism: Homo sapiens

The compound results in increased expression of protein:
- CDKN1A (PMID 33913241)

Compound: vanadium trioxide (MeSH C543633)
